B4galt1: innate immunity interactions
Curated in InnateDB. Organism: Mus musculus.

- Complex of 291 interactors (physical association; G3bp1 rna, Mug1 rna, Sepsecs rna, Kif24 rna, Rtn3 rna, Tmem210 rna, Bpifb5 rna, Bcas1 rna, Mamld1 rna, 4933411K16Rik rna, Mfge8 rna, Tead3 rna, Cope rna, P4htm rna, Dnttip1 rna, Rab11fip2 rna, Dnajc10 rna, Src rna, Fbxo28 rna, Fstl4 rna, Mrpl15 rna, Zc3h10 rna, Mob3b rna, Mt4 rna, Bdkrb1 rna, Hmox1 rna, 6030452D12Rik rna, Ubr3 rna, Ikbke rna, Ctnna1 rna, Dcaf7 rna, Kndc1 rna, Camk1g rna, Dcaf5 rna, Hira rna, Ranbp2 rna, Kpnb1 rna, Mink1 rna, BC025446 rna, 1700019G17Rik rna, Ddx17 rna, Taar9 rna, Pgf rna, Mapk8ip2 rna, Rps2 rna, Slc25a4 rna, Chid1 rna, Slc25a1 rna, Pycrl rna, Tmprss3 rna, Gm6460 rna, Draxin rna, Tnxb rna, Fus rna, Rangap1 rna, Stk17b rna, Gtpbp6 rna, Fgfr4 rna, Miox rna, 2310061C15Rik rna, Tnrc6c rna, Nlrc5 rna, Epn1 rna, Dlst rna, Neu1 rna, Asb13 rna, Rere rna, Luc7l2 rna, Srsf1 rna, Ccnc rna, Ebf4 rna, Chd4 rna, Mknk2 rna, Hadh rna, Scarf2 rna, 2310036O22Rik rna, Acsf2 rna, Cxcr4 rna, Ddi2 rna, Mtch2 rna, Zfp692 rna, Ifngr2 rna, March6 rna, Rundc3a rna, Snhg3 rna, Kpna2 rna, Sox15 rna, BC005537 rna, Hdac10 rna, Pcsk7 rna, Npm3 rna, Pfkl rna, Gabarap rna, Serpina10 rna, Ddx51 rna, Sdk2 rna, Csnk1g2 rna, Pi4ka rna, Rnf115 rna, Sumo3 rna, Gnpat rna, Masp2 rna, Tbrg4 rna, Vamp2 rna, Sdf2l1 rna, Alg9 rna, Cth rna, Parvg rna, Tssk5 rna, Sh3rf1 rna, Zranb2 rna, Sec24c rna, Recql5 rna, Psmd6 rna, Parl rna, Rsl24d1 rna, Rnf5 rna, Mdn1 rna, Rab4b rna, Rexo1 rna, Thumpd3 rna, Atp13a2 rna, Pou2af1 rna, Timm23 rna, Chd3 rna, Tmbim6 rna, Ifrd2 rna, Srsf5 rna, Gnas rna, Smg5 rna, Hnrnpab rna, Mal rna, Pex19 rna, Srpr rna, Rnf4 rna, Olfr1163 rna, Traf2 rna, Bap1 rna, Aspa rna, Shisa5 rna, Acaca rna, Ddx50 rna, Olfr684 rna, Rbx1 rna, Coq6 rna, Dtnb rna, Eif4g1 rna, Morc2a rna, Opn5 rna, Anapc2 rna, Lrrc33 rna, Rabggtb rna, Pdia6 rna, Tcf3 rna, Glt8d1 rna, Wdr61 rna, Inhbb rna, Adnp2 rna, Ilf3 rna, Ubp1 rna, Ranbp3 rna, R3hdm1 rna, Mcm7 rna, Xrn2 rna, Hiat1 rna, Mcm4 rna, Pa2g4 rna, P2rx4 rna, Dand5 rna, Slc29a1 rna, Elovl1 rna, Ccna2 rna, Rbm38 rna, Dtymk rna, Appbp2 rna, ORF61 rna, Mef2d rna, Mkrn1 rna, Tkt rna, Ddx49 rna, Dgkz rna, Amy1 rna, Nat10 rna, Ankzf1 rna, Cabin1 rna, Ptp4a2 rna, Lactb2 rna, Pml rna, Imp3 rna, Polr2d rna, Bst2 rna, Emd rna, 2010204K13Rik rna, D4Wsu53e rna, Lrrc71 rna, Rcl1 rna, Arhgap23 rna, Ahcy rna, Bhlhe40 rna, Cyb5r1 rna, Bag3 rna, Ivns1abp rna, Lphn1 rna, Ak2 rna, Spcs3 rna, Tug1 rna, Nedd8 rna, B4galt1 rna, Pitpnm2 rna, 2410001C21Rik rna, Actc1 rna, Rasal1 rna, Rnf123 rna, TDPOZ1 rna, 1300001I01Rik rna, Xrcc6bp1 rna, Rer1 rna, Cyb5b rna, Pcnp rna, Stmn1 rna, Nup62 rna, Gna11 rna, Ncapd2 rna, Dpp7 rna, Vipas39 rna, Arfgap1 rna, Cd72 rna, Mll2 rna, Klhdc2 rna, Mll3 rna, Rmnd1 rna, 2810008D09Rik rna, Wdr77 rna, Slc35c2 rna, Tlk2 rna, Pdcd6 rna, Irf3 rna, Rgl2 rna, Rrnad1 rna, Clk1 rna, BC005624 rna, Zcchc17 rna, Fermt3 rna, Dync1li1 rna, Ing4 rna, Ace rna, Mettl22 rna, Tef rna, Dnaja3 rna, Pafah1b3 rna, Pdcd11 rna, Atp2a1 rna, Sall1 rna, Ctsa rna, Atg4d rna, Rbm6 rna, Slc25a12 rna, Psmb7 rna, Dctn2 rna, Ino80 rna, Chtop rna, Fbxl3 rna, Bmi1 rna, Csnk1d rna, Arl1 rna, Clcn4-2 rna, Tuba3a rna, Oxct1 rna, Trim25 rna, Tbc1d23 rna, Pnp rna, Mbtd1 rna, Trim11 rna, Akt3 rna, Kif1c rna, Prpsap1 rna, Smap2 rna, Larp1 rna, Olfr456 rna, Supt4h1 rna, Spata2 rna, Uhrf1bp1l rna, Sae1 rna). rna immunoprecipitation, B cell, spleen, PMID 23553835